Axl (MGI:MGI:1347244)
Organism: Mus musculus
Type: Gene Ontology causal activity model

Annotated activities:
- Axl acts causally upstream of or within inflammatory response [mutant phenotype: PMID 16627783]
- Axl acts causally upstream of or within platelet activation [mutant phenotype: PMID 15650770]
- Axl acts causally upstream of or within vagina development (results in development of vagina) [genetic interaction: PMID 18393392]
- Axl acts causally upstream of or within negative regulation of cytokine production [genetic interaction: PMID 23878224]
- Axl acts causally upstream of or within forebrain cell migration (occurs in forebrain; results in movement of CNS neuron (sensu Vertebrata)) [genetic interaction: PMID 18787040]
- Axl acts causally upstream of or within spermatogenesis (occurs in seminiferous tubule) [genetic interaction: PMID 10227296]
- Axl acts causally upstream of or within spermatogenesis [genetic interaction: PMID 19602523]
- Axl acts causally upstream of or within secretion by cell (occurs in platelet) [mutant phenotype: PMID 15650770]
- Axl acts causally upstream of or within negative regulation of neuron apoptotic process (occurs in forebrain) [genetic interaction: PMID 18787040]
- Axl acts causally upstream of or within phagocytosis (occurs in Sertoli cell) [genetic interaction: PMID 19602523]
- Axl acts causally upstream of or within negative regulation of tumor necrosis factor production [genetic interaction: PMID 16831897]
- Axl acts causally upstream of or within apoptotic cell clearance [genetic interaction: PMID 18159085]
- Axl acts causally upstream of or within negative regulation of lymphocyte activation [genetic interaction: PMID 11452127]
- Axl acts causally upstream of or within apoptotic cell clearance (occurs in bone marrow) [genetic interaction: PMID 17442946]
- Axl acts causally upstream of or within positive regulation of phosphatidylinositol 3-kinase/protein kinase B signal transduction (occurs in platelet) [genetic interaction: PMID 15650770]
- Axl acts causally upstream of or within positive regulation of phosphatidylinositol 3-kinase/protein kinase B signal transduction (occurs in carotid artery) [mutant phenotype: PMID 16627783]
- Axl acts causally upstream of or within neutrophil clearance [genetic interaction: PMID 23878224]
- Axl acts causally upstream of or within natural killer cell differentiation (results in acquisition of features of natural killer cell) [genetic interaction: PMID 16751775]
- Axl acts causally upstream of or within enzyme-linked receptor protein signaling pathway [genetic interaction: PMID 9395235]
- Axl acts causally upstream of or within negative regulation of neuron apoptotic process [mutant phenotype: PMID 18787040]
- Axl acts causally upstream of or within erythrocyte homeostasis (acts on population of erythrocyte) [genetic interaction: PMID 18188450]
- Axl acts causally upstream of or within negative regulation of apoptotic process [genetic interaction, mutant phenotype: PMID 16627783, PMID 9395235]
- Axl acts causally upstream of or within blood vessel remodeling [mutant phenotype: PMID 16627783]
- Axl acts causally upstream of or within ovulation cycle [genetic interaction: PMID 18787040]
- Axl acts causally upstream of or within substrate adhesion-dependent cell spreading (occurs in platelet) [mutant phenotype: PMID 15650770]
- Axl acts causally upstream of or within neuron migration [mutant phenotype: PMID 19463168]
- Axl has protein binding; input Tyro3 [physical interaction: PMID 18787040]